Pathway figure: Key mechanisms involved in ferroptosis control
Paper: Sorafenib fails to trigger ferroptosis across a wide range of cancer cell lines. Jiashuo Zheng, et al. Cell Death Dis. 2021 Jul;12(7):698. PMC8277867, F1
Automatic matches of the figure's words to Homo sapiens gene names (unchecked): GPX4, TXNRD1, S100A4, ATL1, AIFM2, PPFIA1, LIAS, STK11IP

Caption: Cell death via ferroptosis is executed by iron-dependent lipid peroxidation occurring on polyunsaturated fatty acid (PUFA)-enriched phospholipids. This process can be prevented by iron chelators like deferiprone (DFP) and radical-trapping antioxidants like liproxstatin-1 (Lip-1). Glutathione peroxidase 4 (GPX4) and ferroptosis suppressor protein 1 (FSP1) are the main systems to counteract lipid peroxidation and ferroptosis. Inhibition of GPX4 by (1S,3R)-RSL3 (RSL3) and FSP1 by iFSP1, respectively, sensitizes cells to ferroptosis. Full activity of GPX4 requires sufficient glutathione (GSH/GSSG), whereby the synthesis of GSH relies on its rate-limiting substrate cysteine and the enzymatic machinery including γ-glutamylcysteine synthetase (γ-GCS). Endogenous cysteine, though it might be partially provided through the transsulfuration pathway, is largely generated via GSH- or thioredoxin reductase 1 (TXNRD1)-mediated reduction of cystine, with cystine being mainly imported from the extracellular space by the cystine/glutamate antiporter system xc−, at least in cultured cells. While erastin and sulfasalazine are classic ferroptosis inducers by inhibiting system xc−, it has remained obscure whether sorafenib is a bona fide system xc− inhibitor or ferroptosis inducer.
